chlorogenic acid biosynthesis

Organism: Arabidopsis thaliana
Source: AraCyc PMN 17

Reaction steps:
1. 4-coumarate + coenzyme A + ATP => (E)-4-coumaroyl-CoA + AMP + pyrophosphate (EC 6.2.1.12; 4-COUMARATE--COA-LIGASE-RXN)
   enzyme: 4-coumarate--CoA ligase, encoded by OPCL1 (AT1G20510), AT3G48990, AT1G20480, AT1G20500, AT5G38120, AT1G20490
   enzyme: 4-coumarate coenzyme A ligase, encoded by 4CL1 (AT1G51680); evidence: PMID 10417722. Note: 4-coumarate coenzyme A ligase is encoded by a gene family of three members, 4CL1, 4CL2 and 4CL3. The 4CL1, 4CL2 and 4CL3 proteins were expressed in E. coli where they were shown to have different substrate specificities. 4CL1 has higher substrate specificity for 4-coumarate and caffeate than ferulate. 4CL2 has higher specificity for caffeate than coumarate, and ferulate is not a substrate of 4CL2. 4CL3 has higher specificity for 4-coumarate than caffeate and ferulate. All three proteins are also able to convert cinnamate, albeit with low efficiency, and none would convert sinapate.
   enzyme: 4-coumarate-CoA ligase, encoded by 4CL1 (AT1G51680), 4CL3 (AT1G65060), 4CL2 (AT3G21240); evidence: PMID 10417722. Note: 4-coumarate coenzyme A ligase is encoded by a gene family of three members, 4CL1, 4CL2 and 4CL3. The 4CL1, 4CL2 and 4CL3 proteins were expressed in E. coli where they were shown to have different substrate specificities. 4CL1 has higher substrate specificity for 4-coumarate and caffeate than ferulate. 4CL2 has higher specificity for caffeate than coumarate, and ferulate is not a substrate of 4CL2. 4CL3 has higher specificity for 4-coumarate than caffeate and ferulate. All three proteins are also able to convert cinnamate, albeit with low efficiency, and none would convert sinapate.
   enzyme: 4-coumarate--CoA ligase-like 1, encoded by ACOS5 (AT1G62940); evidence: PMID 19218397. Note: ACOS5 (AT1G62940) is an acyl-CoA synthase and is preferentially expressed in the flowers. It is proposed to be involved in sporopollenin monomer biosynthesis. ACOS5 mutant produced no pollen in mature anthers. Pollen wall formation was severely compromised with an apparently lack of sporopollenin. In vitro enzyme assay of the recombinant protein indicated broad substrate specificity for medium- to long-chain fatty acids, with a preference for substituted fatty acids carrying a hydroxyl group at position C8 to C16 [PMID 19218397].
2. L-quinate + (E)-4-coumaroyl-CoA => trans-5-O-(4-coumaroyl)-D-quinate + coenzyme A (EC 2.3.1.99; RXN-2601)
   enzyme: 4-coumaroyl-CoA:quinate O-(hydroxycinnamoyl)transferase, encoded by AT5G48930
3. trans-5-O-(4-coumaroyl)-D-quinate + dioxygen + a reduced [NADPH-hemoprotein reductase] => chlorogenate + H2O + an oxidized [NADPH-hemoprotein reductase] (EC 1.14.14.96; 1.14.13.36-RXN)
   enzyme: CYP98A8, encoded by AT1G74540; evidence: PMID 19762055. Note: Metabolite profiles were compared between a T-DNA insertion knock-out line of CYP98A8 and the wild type plants [PMID 19762055]. In the mutant, the production of trihydroxyferuloyl spermidine and dihydroxyferuloylsinapoyl spermidine was replaced by triferuloyl spermidine, which suggested CYP98A8 functions in the hydroxylation of triferuloyl spermidine. Similarly, increased accumulation of tricoumaroyl spermidine was found in the mutant, indicating that CYP98A8 is also involved in the hydroxylation step of tricoumaroyl spermidine.
   enzyme: tricoumaroylspermidine meta-hydroxylase, encoded by CYP98A9 (AT1G74550); evidence: PMID 19779199. Note: CYP98A9 is a member of the cytochrome p450 family of enzymes. Several lines of evidence including analysis of mutant plants with reduced and elevated levels of CYP98A9 and characterization of the recombinant CYP98A9 enzyme suggest that this enzyme catalyzes the meta attachment of hydroxyl residues to any of the phenolic rings of tricoumaroyl spermidine [PMID 19779199]. Interestingly, although the reaction catalyzed by this enzyme is depicted as a single step, there is evidence that CYP98A9 releases a mono- and a di-hydroxylated intermediate that can be subject to methylation [PMID 19779199]. CYP98A9 participates in the formation of N1,N5-di(hydroxyferuloyol)- N10-sinapoylspermidine, an important constituent of pollen. This gene appears to be expressed in young flower buds and inflorescence tips with notably high levels of expression in the tapetum and pollen. It is also expressed in root tips [PMID 19779199].
   enzyme: 5-O-(4-coumaroyl)-D-quinate 3'-monooxygenase, encoded by AT5G09970
   enzyme: p-coumaroyl shikimate/quinate 3'-hydroxylase, encoded by REF8 (AT2G40890); located in endoplasmic reticulum; evidence: PMID 11967091, 11967092, 11429408. Note: The enzyme activity towards substrate 4-coumarate is low[PMID 11967091]. However, it very actively converts the shikimate and quinate esters of 4-coumarate[PMID 11429408].
4. shikimate + (E)-4-coumaroyl-CoA => trans-5-O-(4-coumaroyl)shikimate + coenzyme A (EC 2.3.1.133; 2.3.1.133-RXN)
   enzyme: shikimate O-hydroxycinnamoyltransferase, encoded by AT1G65450, AT5G57840
   enzyme: hydroxycinnamoyl-CoA: shikimate/quinate hydroxycinnamoyltransferase, encoded by AT5G48930
   follows step 1
5. trans-5-O-(4-coumaroyl)shikimate + a reduced [NADPH-hemoprotein reductase] + dioxygen => 5-O-caffeoylshikimate + an oxidized [NADPH-hemoprotein reductase] + H2O (EC 1.14.14.96; RXN-2581)
   enzyme: CYP98A8, encoded by AT1G74540; evidence: PMID 19762055. Note: Metabolite profiles were compared between a T-DNA insertion knock-out line of CYP98A8 and the wild type plants [PMID 19762055]. In the mutant, the production of trihydroxyferuloyl spermidine and dihydroxyferuloylsinapoyl spermidine was replaced by triferuloyl spermidine, which suggested CYP98A8 functions in the hydroxylation of triferuloyl spermidine. Similarly, increased accumulation of tricoumaroyl spermidine was found in the mutant, indicating that CYP98A8 is also involved in the hydroxylation step of tricoumaroyl spermidine.
   enzyme: tricoumaroylspermidine meta-hydroxylase, encoded by CYP98A9 (AT1G74550); evidence: PMID 19779199. Note: CYP98A9 is a member of the cytochrome p450 family of enzymes. Several lines of evidence including analysis of mutant plants with reduced and elevated levels of CYP98A9 and characterization of the recombinant CYP98A9 enzyme suggest that this enzyme catalyzes the meta attachment of hydroxyl residues to any of the phenolic rings of tricoumaroyl spermidine [PMID 19779199]. Interestingly, although the reaction catalyzed by this enzyme is depicted as a single step, there is evidence that CYP98A9 releases a mono- and a di-hydroxylated intermediate that can be subject to methylation [PMID 19779199]. CYP98A9 participates in the formation of N1,N5-di(hydroxyferuloyol)- N10-sinapoylspermidine, an important constituent of pollen. This gene appears to be expressed in young flower buds and inflorescence tips with notably high levels of expression in the tapetum and pollen. It is also expressed in root tips [PMID 19779199].
   enzyme: 5-O-(4-coumaroyl)-D-quinate 3'-monooxygenase, encoded by AT5G09970
   enzyme: p-coumaroyl shikimate/quinate 3'-hydroxylase, encoded by REF8 (AT2G40890); located in endoplasmic reticulum; evidence: PMID 11967091, 11967092, 11429408. Note: The enzyme activity towards substrate 4-coumarate is low[PMID 11967091]. However, it very actively converts the shikimate and quinate esters of 4-coumarate[PMID 11429408].

Genes (36): OPCL1, AAE3, AT1G20480, AT1G20500, 4CL1, 4CL8, ACOS5, AT1G20490, 4CL3, 4CL2, HCT, CYP98A8, CYP98A9, CYP78A7, CYP98A3, GLC, AT5G57840, AT3G23840, AT5G42830, EPS1, PEL3, AT5G67150, AT3G50270, AT3G50300, DUF7, AT4G13840, AT2G39980, AT5G07850, AT5G01210, AT5G07870, CCoAOMT1, TSM1, OMTF3, AT3G62000, AT4G26220, CCOAMT

Identifier: PWY-6039
Pathway class: Cinnamate Biosynthesis
References: PMID 17333503, 12861362, 15107863, 18069248

Summary:
Supporting evidence for this pathway in Arabidopsis thaliana col: Enzyme(s) that catalyzes one or more of the key reactions in this pathway were predicted in Arabidopsis thaliana col. Summary from MetaCyc: Chlorogenic acids (CGAs) are a group of soluble phenolic compounds that are produced by a variety of plants, including Coffea canephora (robusta coffee). CGAs include esters formed between certain hydroxycinnamic acids and quinate or its derivative shikimate. The most common CGA compound is 5-caffeoylquinate (5-CQA) [PMID 17333503]. Other main groups of CGAs identified in green coffee beans include other CQA isomers, as well as dicaffeoylquinic and feruloylquinic acid isomers [PMID 12861362]. CGAs fulfil various physiological roles in plants. For example, they are known to be involved in the protection of plants from abiotic stresses such as UV damage and in increased resistance to bacterial infections [PMID 15107863]. Biosynthesis of 5-CQA can be catalyzed by the cytochrome P450 enzyme, CYP98A36. However, that enzyme can only hydroxylate the chlorogenic acid precursor 4-coumaroyl quinate. Another enzyme, CYP98A35, is able to metabolize both 4-coumaroyl quinate and trans-5-O-(4-coumaroyl)shikimate with the same efficiency. CGA biosynthesis and accumulation occurred mainly in the shoot tip and in the phloem of the vascular bundles. The biosynthetic activity of chlorogenic acids was clearly reduced in ripening and ripe seeds, especially in Coffea canephora [PMID 18069248]. An alternate pathway for CGA biosynthesis is described in chlorogenic acid biosynthesis II.
